Target: UGT2B4
Organism: Homo sapiens
Identifier: P06133
Protein name: UDP-glucuronosyltransferase 2B4

Regulation collected from pathway and interaction resources:
- Signalling regulators without a cited paper, each activates UGT2B4: PPARA [Wang]
- NR1H4 (Bile acid receptor) represses transcription of UGT2B4 [DoRothEA-A, ExTRI, HTRI, HTRIdb, TRRUST, DoRothEA confidence A; PMID 12806625]

Intercellular roles and location: intracellular, transmembrane, transmembrane predicted